Caption: Factors contributed to plant-growth-promoting activities in SQR9. Indole-3-acetic acid (IAA), 2,3-butanediol and phytase synthesis are shown in the diagram. Genes are shown in italics. The acetolactate synthase AlsS ① and the decarboxylase AlsD ② catalyze the two-step conversion from pyruvate to acetoin. The following enzymes are proposed to be involved in tryptophan-dependent IAA biosynthesis in SQR9 based on a combination of chemical and genetic analyses: ③ tryptophan transaminase (PatB), ④ indole-3-pyruvate decarboxylase (YclC and YclB) and ⑤ indole-3-acetaldehyde dehydrogenase (DhaS) in the IPyA pathway; ⑥ tryptophan decarboxylase (YclC and YclB) and ⑦ amine oxidase in the TAM pathway; ⑧ oxidoreductase and acetaldoxime dehydratase and ⑨ nitrilase (YhcX) in the IAN pathway; and ⑩ tryptophan acetyltransferase (YsnE) in a predicted tryptophan-dependent IAA production pathway. The three genes shown in red, patB, yclC and dhaS, were predicted as a complete IPyA pathway for IAA synthesis, and both homologous expression in B. amyloliquefaciens SQR9 and heterologous expression in B. subtilis 168 successfully increased IAA production. The genes predicted to be involved in IAA synthesis in SQR9 were knocked out in this study. Underlines indicate that the generated knockout mutants produced less IAA than wild type
Paper: Analysis and cloning of the synthetic pathway of the phytohormone indole-3-acetic acid in the plant-beneficial Bacillus amyloliquefaciens SQR9. Jiahui Shao, et al. Microb Cell Fact. 2015;14:130. PMC4558970, F3
Pathway figure: Factors contributed to plant-growth-promoting activities in SQR9
